MNXR199408: reaction in the MetaNetX namespace

Reaction: inulobiose = difructose anhydride IV + H2O
Mass and charge balanced.
Compounds:
- inulobiose (MNXM735467; chebi:16751), C12H22O11, charge 0, SMILES OC[C@H]1OC(O)(CO[C@]2(CO)O[C@H](CO)[C@@H](O)[C@@H]2O)[C@@H](O)[C@@H]1O
- difructose anhydride IV (MNXM8537; metacycM:DFA-IV), C12H20O10, charge 0, SMILES OC[C@@]12OC[C@H]3O[C@@](CO)(OC[C@@H](O1)[C@@H](O)[C@@H]2O)[C@@H](O)[C@@H]3O
- H2O (WATER; mnx:WATER), H2O, charge 0, SMILES [H]O[H]
EC numbers: 3.2.1

The same reaction in each source database:
- MetaCyc RXN-22586: difructose anhydride IV + H2O => inulobiose
